(L-Prolyl)adenylate + Peptidyl-carrier protein <=> AMP + L-Prolyl-[pcp]
KEGG reaction R12057

Equation
(L-Prolyl)adenylate + Peptidyl-carrier protein <=> AMP + L-Prolyl-[pcp]

Compounds
AMP (C00020, C10H14N5O7P)
L-Prolyl-[pcp] (C12470, C5H8NOSR)
(L-Prolyl)adenylate (C20656, C15H21N6O8P)
Peptidyl-carrier protein (C21097, HSR)

Substrate-product pairs
L-Prolyl-[pcp] / Peptidyl-carrier protein (RC00039)

Enzymes
L-proline---[L-prolyl-carrier protein] ligase (EC 6.2.1.53)

Orthologs
L-proline---[L-prolyl-carrier protein] ligase (cloN4, couN4, K12719)
peptidyl carrier protein (cloN5, couN5, K12720)
L-proline---[L-prolyl-carrier protein] ligase (pigI, redM, K21780)
peptidyl carrier protein (pigG, redO, K21781)

Comment
the second step of the two-step reaction (see R06746, R12056+R12057)

Cross-references
RHEA: 56283
